Proposed biosynthetic pathway of thiomarinol A
PMC3826145
